MNXR172705: L-iditol 2-dehydrogenase

Reaction: NADH + Unknown = 1,2,3-Heptanetriol + NAD(+)
Not balanced or not checked.
Compounds:
- NADH (MNXM10; chebi:57945), C21H27N7O14P2, charge -2, SMILES NC(=O)C1=CN([C@@H]2O[C@H](COP(=O)([O-])OP(=O)([O-])OC[C@H]3O[C@@H](N4C=NC5=C4N=CN=C5N)[C@H](O)[C@@H]3O)[C@@H](O)[C@H]2O)C=CC1
- Unknown (MNXM1104963; sabiorkM:7)
- 1,2,3-Heptanetriol (MNXM1100110; sabiorkM:30845)
- NAD(+) (MNXM8; chebi:57540), C21H26N7O14P2, charge -1, SMILES NC(=O)C1=CC=C[N+]([C@@H]2O[C@H](COP(=O)([O-])OP(=O)([O-])OC[C@H]3O[C@@H](N4C=NC5=C4N=CN=C5N)[C@H](O)[C@@H]3O)[C@@H](O)[C@H]2O)=C1
EC numbers: 1.1.1.14 (L-iditol 2-dehydrogenase)

The same reaction in each source database:
- SABIO-RK 14898: NAD+ + 1,2,3-Heptanetriol = Unknown + NADH + H+
